Type: protein
Organism: Homo sapiens

Targets:
- [this protein] up-regulates the activity of EFNB1 by dephosphorylation. PMID 23811940
- [this protein] stabilizes NFKBIA by dephosphorylation at Tyr42. PMID 11106428
- [this protein] down-regulates the activity of ABL1 by dephosphorylation at Tyr226. PMID 28924170
- [this protein] down-regulates the activity of ERBB2 by dephosphorylation. PMID 19734941
- [this protein] down-regulates INSR by dephosphorylation at Tyr1185, Tyr999, Tyr1190, Tyr1189. PMID 15611135
- [this protein] down-regulates the activity of IRS1 by dephosphorylation. PMID 17638892
- [this protein] down-regulates PDCD10 by dephosphorylation. PMID 17657516
- [this protein] down-regulates the activity of PDCD10 by dephosphorylation. PMID 17657516
- [this protein] down-regulates the activity of SRC by dephosphorylation. PMID 19307596
- [this protein] down-regulates the activity of STK25 by dephosphorylation. PMID 17657516
- [this protein] down-regulates the activity of TRIP6 by dephosphorylation at Tyr55. PMID 17591779

Regulator: PTPN13
Identifier: Q12923
Protein name: Tyrosine-protein phosphatase non-receptor type 13